Organism: Homo sapiens

Regulation collected from pathway and interaction resources:
1. ENG (Endoglin) activates [this gene product] [IntAct, SIGNOR, Wang; PMID 28564608, 21737454]
2. Small molecules without a cited paper, each acts on [this gene product]: 5311, 5352062, 6918638, 6918837 [CancerDrugsDB]

Intercellular roles and location: extracellular, intracellular, ligand, secreted

Target: GDF2
Identifier: Q9UK05
Protein name: Growth/differentiation factor 2